Regulator: MAF (MAF bZIP transcription factor)
Species: Homo sapiens
Database: CollecTRI2
Regulator class: DNA-binding transcription factor
Content: signed links from curated resources and from text mining of abstracts (ExTRI2); counts in brackets are statements of an increase or a decrease

Activated targets (74):
- ACTA1 (actin alpha 1, skeletal muscle): ExTRI2; PMID 37710417
- ADAMTS12 (ADAM metallopeptidase with thrombospondin type 1 motif 12): ExTRI2; PMID 26069660
- APOBEC3B (apolipoprotein B mRNA editing enzyme catalytic subunit 3B): ExTRI2; PMID 25904160
- APOBEC4 (apolipoprotein B mRNA editing enzyme catalytic polypeptide like 4): ExTRI2; PMID 25904160
- BFSP2 (beaded filament structural protein 2): ExTRI2 (3 up, 0 down); PMID 12835653
- BLK (BLK proto-oncogene, Src family tyrosine kinase): ExTRI2; PMID 30538336
- BTLA (B and T lymphocyte associated): ExTRI2 (2 up, 0 down); PMID 32328671
- CCL8 (C-C motif chemokine ligand 8): ExTRI2; PMID 37879249
- CCN2 (cellular communication network factor 2): ExTRI2, NTNU Curated (7 up, 0 down); PMID 16343439
- CCND2 (cyclin D2): ExTRI2, TRRUST, Pavlidis2021 (8 up, 0 down); PMID 15755896, 14998494, 16424013, 21224354, 17171682, 32999280, 21163924, 17875808 and 4 more
- CCR1 (C-C motif chemokine receptor 1): ExTRI2, Pavlidis2021; PMID 14998494, 37879249
- CD248 (CD248 molecule): ExTRI2 (2 up, 0 down); PMID 33585235
- CD4 (CD4 molecule): GEREDB; PMID 19414776
- CD8A (CD8 subunit alpha): GEREDB; PMID 19414776
- COL2A1 (collagen type II alpha 1 chain): ExTRI2, GEREDB; PMID 12381733, 19414009
- CRYAA (crystallin alpha A): ExTRI2, GEREDB, Pavlidis2021 (2 up, 0 down); PMID 16023139, 16675956, 26719333, 36719481
- CRYAB (crystallin alpha B): ExTRI2, NTNU Curated; PMID 15020706, 15522290
- CRYBA4 (crystallin beta A4): ExTRI2; PMID 10603348
- CRYGA (crystallin gamma A): ExTRI2; PMID 36719481
- CSF1R (colony stimulating factor 1 receptor): ExTRI2; PMID 31945018, 32175921
- CSF2 (colony stimulating factor 2): ExTRI2, GEREDB (2 up, 0 down); PMID 17507085
- CTLA4 (cytotoxic T-lymphocyte associated protein 4): ExTRI2 (2 up, 0 down); PMID 37838657
- CXCR4 (C-X-C motif chemokine receptor 4): ExTRI2; PMID 22427637
- CXCR5 (C-X-C motif chemokine receptor 5): ExTRI2; PMID 22427637
- ENPP2 (ectonucleotide pyrophosphatase/phosphodiesterase 2): ExTRI2; PMID 32953885
- GATA3 (GATA binding protein 3): ExTRI2; PMID 11283251
- GCG (glucagon): ExTRI2, NTNU Curated (20 up, 0 down); PMID 17901057, 17263687, 14765989, 23383059, 11457839, 16580660, 21824254, 20592023
- GCLC (glutamate-cysteine ligase catalytic subunit): ExTRI2, TRRUST (2 up, 0 down); PMID 16054171, 18172853, 11429414
- GPX3 (glutathione peroxidase 3): ExTRI2 (2 up, 0 down); PMID 16890189
- GSTK1 (glutathione S-transferase kappa 1): ExTRI2; PMID 8770536
- GSTM5 (glutathione S-transferase mu 5): ExTRI2; PMID 32953885
- HAS1 (hyaluronan synthase 1): ExTRI2; PMID 21209279
- HBE1 (hemoglobin subunit epsilon 1): ExTRI2; PMID 12773626
- HNF1B (HNF1 homeobox B): ExTRI2; PMID 17669392
- HOXA3 (homeobox A3): ExTRI2; PMID 10603348
- HOXB3 (homeobox B3): ExTRI2; PMID 10603348
- ICOS (inducible T cell costimulator): ExTRI2 (2 up, 0 down); PMID 22427637, 36993647
- IL10 (interleukin 10): ExTRI2, CytReg, GEREDB, Pavlidis2021 (48 up, 3 down); PMID 20676092, 19414776, 20676095, 28166218, 15749884, 29974486, 34502552, 12421951 and 29 more
- IL17A (interleukin 17A): ExTRI2 (2 up, 0 down); PMID 29163480, 35613277
- IL21 (interleukin 21): ExTRI2, CytReg, GEREDB (14 up, 1 down); PMID 20676095, 19098919, 20042469, 25993510, 30059018, 22427637, 35503415, 19570826 and 1 more
- IL2RA (interleukin 2 receptor subunit alpha): ExTRI2; PMID 12271139, 15322210
- IL4 (interleukin 4): ExTRI2, TRRUST, CytReg, Pavlidis2021, DoRothEA_A (48 up, 5 down); PMID 11956291, 16498264, 19348920, 18167455, 9889198, 25037220, 17057718, 26278622 and 33 more
- IL5 (interleukin 5): ExTRI2, TRRUST, GEREDB (5 up, 0 down); PMID 16498264, 11295643, 17032631, 15187104, 12847715, 15495158
- INS (insulin): ExTRI2, GEREDB, Pavlidis2021 (3 up, 0 down); PMID 16780794, 14765989, 21830322, 21646385, 17569705, 16670624
- ITGAL (integrin subunit alpha L): ExTRI2; PMID 3923098
- ITGB7 (integrin subunit beta 7): ExTRI2, HTRI, TRRUST, Pavlidis2021, DoRothEA_A (6 up, 0 down); PMID 17490615, 14998494, 16424013, 17171682, 37879249, 21224354, 32999280, 17550853 and 1 more
- KIT (KIT proto-oncogene, receptor tyrosine kinase): ExTRI2; PMID 24913506
- LALBA (lactalbumin alpha): TFactS, DoRothEA_A (2 up, 0 down); PMID 1328867
- MAF (MAF bZIP transcription factor): Pavlidis2021; PMID 21998302
- MEF2C (myocyte enhancer factor 2C): ExTRI2; PMID 32452758
- MIP (major intrinsic protein of lens fiber): ExTRI2; PMID 12835653
- MMP13 (matrix metallopeptidase 13): ExTRI2, HTRI, TRRUST, SIGNOR, DoRothEA_A (7 up, 0 down); PMID 20067416, 14512017
- NQO1 (NAD(P)H quinone dehydrogenase 1): ExTRI2 (3 up, 4 down); PMID 12149651, 11416124, 16785233, 26461277, 9674710
- NUAK1 (NUAK family kinase 1): ExTRI2 (3 up, 0 down); PMID 16044163, 16424013
- P4HA3 (prolyl 4-hydroxylase subunit alpha 3): ExTRI2; PMID 32953885
- PDCD1 (programmed cell death 1): ExTRI2; PMID 22427637
- PDX1 (pancreatic and duodenal homeobox 1): ExTRI2, Pavlidis2021; PMID 12551916, 18522939
- PRDM1 (PR/SET domain 1): ExTRI2; PMID 25805135, 28300844, 18256039
- PTGIS (prostaglandin I2 synthase): ExTRI2; PMID 32953885
- RORC (RAR related orphan receptor C): ExTRI2 (2 up, 0 down); PMID 29662170, 30538336
- SLC2A4 (solute carrier family 2 member 4): ExTRI2; PMID 23922719
- SLC7A11 (solute carrier family 7 member 11): ExTRI2; PMID 26461277
- SNAP25 (synaptosome associated protein 25): ExTRI2; PMID 32452758
- SPP1 (secreted phosphoprotein 1): ExTRI2 (2 up, 0 down); PMID 17044113, 28745329, 14512017
- SPTB (spectrin beta, erythrocytic): ExTRI2; PMID 12773626
- TAL1 (TAL bHLH transcription factor 1, erythroid differentiation factor): ExTRI2; PMID 23698277
- TGFB1 (transforming growth factor beta 1): ExTRI2; PMID 37710417
- TIGIT (T cell immunoreceptor with Ig and ITIM domains): ExTRI2 (2 up, 0 down); PMID 32328671
- TNF (tumor necrosis factor): ExTRI2 (3 up, 0 down); PMID 2613273, 2150351
- TNFSF8 (TNF superfamily member 8): ExTRI2; PMID 36993647
- TP53 (tumor protein p53): ExTRI2, Pavlidis2021 (7 up, 0 down); PMID 10747965, 12149651
- VCAM1 (vascular cell adhesion molecule 1): ExTRI2; PMID 21628412
- VEGFA (vascular endothelial growth factor A): ExTRI2; PMID 14998494
- ZEB2 (zinc finger E-box binding homeobox 2): ExTRI2; PMID 23312518

Repressed targets (22):
- ALB (albumin): ExTRI2 (0 up, 5 down); PMID 6987126, 7047338, 7047339, 7026342, 7021300
- ANPEP (alanyl aminopeptidase, membrane): ExTRI2, GEREDB, NTNU Curated, Pavlidis2021 (3 up, 4 down); PMID 9566892, 17897790, 10477683
- BCL2 (BCL2 apoptosis regulator): ExTRI2, GEREDB (0 up, 6 down); PMID 17823980, 10477683
- BCL6 (BCL6 transcription repressor): ExTRI2; PMID 20107805
- CDKN1B (cyclin dependent kinase inhibitor 1B): ExTRI2; PMID 14661541
- CDKN1C (cyclin dependent kinase inhibitor 1C): ExTRI2; PMID 14661541
- HBB (hemoglobin subunit beta): ExTRI2 (1 up, 1 down); PMID 16487043, 9565602, 12773626
- HMOX1 (heme oxygenase 1): ExTRI2, NTNU Curated (6 up, 6 down); PMID 14747657, 12356737, 20345481, 16487043, 21362551, 16487038, 14523007, 12511571 and 8 more
- IFNG (interferon gamma): ExTRI2 (0 up, 2 down); PMID 38074197, 9815263
- IL12A (interleukin 12A): ExTRI2, GEREDB, NTNU Curated (0 up, 4 down); PMID 17892401, 12421951
- IL12B (interleukin 12B): ExTRI2, GEREDB (0 up, 3 down); PMID 17892401, 12421951
- IL13 (interleukin 13): ExTRI2, GEREDB (0 up, 2 down); PMID 15495158, 11591766
- IL2 (interleukin 2): ExTRI2 (0 up, 4 down); PMID 29662170, 30733606, 28855027
- IL22 (interleukin 22): ExTRI2 (1 up, 2 down); PMID 22001828, 31162488, 34395636
- IL6 (interleukin 6): ExTRI2; PMID 30827953
- KLF4 (KLF transcription factor 4): ExTRI2; PMID 25805135, 19892988
- MYC (MYC proto-oncogene, bHLH transcription factor): ExTRI2; PMID 19892988
- NFASC (neurofascin): ExTRI2; PMID 26461383
- PNOC (prepronociceptin): ExTRI2; PMID 32452758
- SERPINH1 (serpin family H member 1): ExTRI2; PMID 21244576
- SST (somatostatin): ExTRI2 (0 up, 2 down); PMID 32452758, 30699346
- TBX21 (T-box transcription factor 21): ExTRI2 (0 up, 2 down); PMID 32039762, 31570496

Targets with no sign in the literature, given a positive sign by the database's default rules (39):
- NPRL3 (NPR3 like, GATOR1 complex subunit): ExTRI2; PMID 10688646
- UGT1A1 (UDP glucuronosyltransferase family 1 member A1): ExTRI2; PMID 20070244
- ZNF750 (zinc finger protein 750): ExTRI2; PMID 25805135
- MAFB (MAF bZIP transcription factor B): ExTRI2; PMID 19624757, 26055874
- SLC2A2 (solute carrier family 2 member 2): ExTRI2; PMID 36787192
- IRF4 (interferon regulatory factor 4): Pavlidis2021; PMID 26278622
- USP5 (ubiquitin specific peptidase 5): ExTRI2; PMID 28933784
- ABCC4 (ATP binding cassette subfamily C member 4 (PEL blood group)): ExTRI2; PMID 20395535
- MAFA (MAF bZIP transcription factor A): ExTRI2; PMID 19624757
- TXN (thioredoxin): ExTRI2; PMID 15728556
- IL23R (interleukin 23 receptor): ExTRI2; PMID 21402704
- ELF4 (E74 like ETS transcription factor 4): ExTRI2; PMID 34084162
- IL17F (interleukin 17F): ExTRI2; PMID 33208381
- KEAP1 (kelch like ECH associated protein 1): ExTRI2; PMID 15087497
- CCND1 (cyclin D1): ExTRI2; PMID 16325892
- C1QA (complement C1q A chain): ExTRI2; PMID 36322939
- NR5A1 (nuclear receptor subfamily 5 group A member 1): ExTRI2; PMID 27452799
- NT5E (5'-nucleotidase ecto): ExTRI2; PMID 32409602
- SLC5A2 (solute carrier family 5 member 2): ExTRI2; PMID 36787192
- RUNX3 (RUNX family transcription factor 3): ExTRI2; PMID 34084162
- MRC1 (mannose receptor C-type 1): ExTRI2; PMID 36928411
- HSPB1 (heat shock protein family B (small) member 1): ExTRI2; PMID 22750029
- PTHLH (parathyroid hormone like hormone): ExTRI2; PMID 26376684
- PHB1 (prohibitin 1): ExTRI2; PMID 27981602
- ZMIZ1 (zinc finger MIZ-type containing 1): ExTRI2; PMID 34084162
- ENTPD1 (ectonucleoside triphosphate diphosphohydrolase 1): ExTRI2; PMID 32409602
- HIF1A (hypoxia inducible factor 1 subunit alpha): ExTRI2; PMID 32409602
- IGHD (immunoglobulin heavy constant delta): ExTRI2; PMID 9755173
- TXNRD1 (thioredoxin reductase 1): ExTRI2; PMID 17901053
- CEBPA (CCAAT enhancer binding protein alpha): ExTRI2; PMID 12421951
- CORO1A (coronin 1A): ExTRI2; PMID 11840349, 14661541
- G6PD (glucose-6-phosphate dehydrogenase): ExTRI2; PMID 36719481
- CAT (catalase): ExTRI2; PMID 34592552
- RHO (rhodopsin): ExTRI2; PMID 11477108
- G6PC2 (glucose-6-phosphatase catalytic subunit 2): Pavlidis2021; PMID 18753309
- IFNB1 (interferon beta 1): ExTRI2; PMID 30567413
- GRHL3 (grainyhead like transcription factor 3): ExTRI2; PMID 25805135
- DEPTOR (DEP domain containing MTOR interacting protein): ExTRI2; PMID 19446321, 24509877
- IDH2 (isocitrate dehydrogenase (NADP(+)) 2): ExTRI2; PMID 35613277
